# 3-Hydroxyphloretin
KEGG compound C22567
Also called: 3-(3,4-Dihydroxyphenyl)-1-(2,4,6-trihydroxyphenyl)propan-1-one

[Properties]
* Formula: C15H14O6
* Exact mass: 290.0790
* Mol weight: 290.27

[Reactions]
* Eriodictyol + NADH + H+ <=> 3-Hydroxyphloretin + NAD+ (R13072)
* 3-Hydroxyphloretin + H2O <=> 3,4-Dihydroxyphenylpropanoate + Phloroglucinol (R13082, EC 3.7.1.4)

[Pathways]
* Degradation of flavonoids (map00946)
* Metabolic pathways (map01100)

[Modules]
* Flavone degradation, luteolin/apigenin => DHCA/phloretate (M00967)

[Cross-references]
* PubChem: 497619926
